CASP2: innate immunity interactions
Curated in InnateDB. Organism: Homo sapiens.

- CASP2 physically associates with CASP2 (physical association). two hybrid, PMID 19337385; bimolecular fluorescence complementation, PMID 22531785